Curated chemical-gene interactions, Comparative Toxicogenomics Database
Organism: Gallus gallus

Interactions in context:
- the compound inhibits the reaction [oxophenylarsine results in increased expression of HMOX1 mRNA] (PMID 11768235)

Effects on cell and tissue processes:
- the compound inhibits the reaction [Levodopa results in increased apoptotic process], in Sympathetic Nervous System, Neurons, Cells, Cultured (PMID 8990049)

Compound: Dithiothreitol (MeSH D004229)
